Pathway: glycine biosynthesis
Organism: Kineococcus radiotolerans (strain ATCC BAA-149 / DSM 14245 / SRS30216)

Class: Amino-acid biosynthesis

Sub-pathway: glycine from L-serine
Step 1 of 1: Serine hydroxymethyltransferase, gene glyA (Krad_3981), UniProt A6WF55, EC 2.1.2.1
  (6R)-5,10-methylene-5,6,7,8-tetrahydrofolate + glycine + H2O = (6S)-5,6,7,8-tetrahydrofolate + L-serine [RHEA:15481]
  Cofactors: pyridoxal 5'-phosphate
  Location: Cytoplasm
  Evidence for the pathway: by sequence model
